Put in a “Ca2+ll” to Acute Myeloid Leukemia
Put in a “Ca2+ll” to Acute Myeloid Leukemia. Clara Lewuillon, et al. Cells. 2022 Feb;11(3):543. PMC8834247, F4

Mechanisms of adhesion to the niche. The binding of CXCL12 expressed by mesenchymal stromal cells, CARs, osteoclasts, and osteoblasts to CXCR4 expressed by leukemic stem cells induces an increase in intracellular calcium ion levels, leading to the entrance of LSCs into the vascular or endosteal niche, which in turn induces prosurvival and proliferative signaling pathway mobilization. Bone remodeling is responsible for the high extracellular calcium level, which enables the binding of calcium to the CaRs expressed by LSCs, thus helping the cells adhere to the niche. RA present in the BM microenvironment can bind to its RARs expressed on LSCs, inducing the regulation of LSC growth, proliferation, differentiation, apoptosis, and immune response; however, RAR activity can be modulated by CaMKII. The hypoxic environment of the BM seems to have proliferation-inducing and prosurvival effects on AML cells and upregulates CXCR4 expression on blasts, allowing them to adhere to the niche.

Automatic matches of the figure's words to Homo sapiens gene names (unchecked): CXCL12, CXCR4, HIF1A
Automatic matches of the figure's words to Mus musculus gene names (unchecked): Cxcl12, Cxcr4, Hif1a
